Causal activity model. Organism: Danio rerio.

1. activity of gjb8 [mutant phenotype: PMID 32455934]
   is causally upstream of or within inner ear development [mutant phenotype: PMID 32455934]
Other statements:
- gjb8
- inner ear development
- molecular_function

Gene products: gjb8

Model: Inner ear development enabled by gjb8 Drer